Regulon: CGSSp9BS68_08612 regulon
Species: Streptococcus pneumoniae SP9-BS68
Database: Abasy Atlas

Targets (25):
- CGSSp9BS68_09631, hypothetical protein
- CGSSp9BS68_11992, response regulator
- CGSSp9BS68_01653, acetyl xylan esterase, putative
- CGSSp9BS68_08612, DNA-binding response regulator CiaR
- CGSSp9BS68_08617, sensor histidine kinase CiaH
- CGSSp9BS68_08937, PTS system, mannose/fructose/sorbose family protein, IID component
- CGSSp9BS68_08932, PTS system, mannose-specific IIC component
- CGSSp9BS68_05345, hypothetical protein
- CGSSp9BS68_05713, choline kinase
- CGSSp9BS68_03983, hypothetical protein
- CGSSp9BS68_10810, D-alanine--poly(phosphoribitol) ligase subunit 2
- CGSSp9BS68_05718, alcohol dehydrogenase, zinc-containing
- CGSSp9BS68_11987, putative sensor histidine kinase ComD
- CGSSp9BS68_11982, competence-stimulating peptide type 1
- CGSSp9BS68_07407, protease maturation protein, putative
- CGSSp9BS68_11195, maltodextrin phosphorylase
- CGSSp9BS68_11190, 4-alpha-glucanotransferase
- CGSSp9BS68_05708, protein LicB
- CGSSp9BS68_11967, SpoJ protein
- CGSSp9BS68_08927, PTS system, mannose-specific IIAB component
- CGSSp9BS68_05703, CTP:phosphocholine cytidylyltransferase
- dnaA, chromosomal replication initiation protein
- CGSSp9BS68_05723, 2-C-methyl-D-erythritol 4-phosphate cytidylyltransferase
- CGSSp9BS68_10800, D-alanine--poly(phosphoribitol) ligase subunit 1
- CGSSp9BS68_10805, D-alanine--D-alanyl carrier protein ligase
